selatinib
Type: synthetic organic

Targets:
epidermal growth factor receptor [EGFR] (inhibitor, inhibition; pIC50 7.9; human; PMID 24121234)
erb-b2 receptor tyrosine kinase 2 [ERBB2] (inhibitor, inhibition; pIC50 8.1; human; PMID 24121234)